Organism: Homo sapiens
Source: CORUM
Cell line: HeLa cells
Purification: two hybrid; coimmunoprecipitation; fluorescence technology
Reference: PMID 16826525

Subunits (2):
- SPAST (spastin): Spastin
- ZFYVE27 (zinc finger FYVE-type containing 27): Protrudin

Complex: SPAST-ZFYVE27 complex
ZFYVE27, a novel member of the FYVE-finger family of proteins, is a specific spastin-binding protein.
Synonyms: ZFYVE27-Spastin complex; Protrudin-SPAST complex; SPG4-SPG33 complex
Functions: endoplasmic reticulum; vesicle-mediated transport; endoplasmic reticulum tubular network formation
Disease: Hereditary Spastic Paraplegia
